Text mining of the figure suggests these Homo sapiens genes: MICE, PRKAA1, PRKAA2, PRKAB1, PRKAB2, PRKAG1, PRKAG2, PRKAG3, GABPA, NFE2L2, HMOX1

Caption: The potential mechanism underlying the additive effects of MET and exercise on alleviating lipotoxicity induced hepatocyte apoptosis.
Paper: Exercise and Metformin Intervention Prevents Lipotoxicity-Induced Hepatocyte Apoptosis by Alleviating Oxidative and ER Stress and Activating the AMPK/Nrf2/HO-1 Signaling Pathway in db/db Mice. Yuan Zhang, et al. Oxid Med Cell Longev. 2022;2022:2297268. PMC9481363, F7
Pathway figure: Exercise and Metformin Intervention Prevents Lipotoxicity-Induced Hepatocyte Apoptosis by Alleviating Oxidative and ER Stress and Activating the AMPK/Nrf2/HO-1 Signaling Pathway in db/db Mice
